Reaction: diphosphate [side 1] + AMP [side 1] + tetradecenoyl-CoA [side 1] = ATP [side 1] + CoA [side 1] + tetradecenoic acid [side 2]
Not balanced or not checked. Transport between compartments.

The same reaction in each source database:
- ModelSEED: ATP [inside] + CoA [inside] + tetradecenoate [outside] = PPi [inside] + AMP [inside] + Tetradecenoyl-CoA [inside]

Names: fatty-acid-CoA ligase (tetradecenoate transport via vectoral Co-A coupling); FACOAL141t2pp; long-chain-fatty-acid--CoA ligase
EC numbers: 6.2.1.3 (long-chain-fatty-acid--CoA ligase)
Source identifiers: ModelSEED rxn08451
MetaNetX MNXR135807
